MNXR194696: mRNA (guanine-N(7))-methyltransferase

Reaction: S-adenosyl-L-homocysteine (MNXM1102167) + a 5'-end (N(7)-methyl 5'-triphosphoguanosine)-ribonucleoside in mRNA (MNXM1135066) = a 5'-end (5'-triphosphoguanosine)-ribonucleoside in mRNA (MNXM1135065) + S-adenosyl-L-methionine (MNXM1363767)
Not balanced or not checked.
Compounds:
- S-adenosyl-L-homocysteine (MNXM1102167; chebi:57856), C14H20N6O5S, charge 0, SMILES NC1=NC=NC2=C1N=CN2[C@@H]1O[C@H](CSCC[C@H]([NH3+])C(=O)[O-])[C@@H](O)[C@H]1O
- a 5'-end (N(7)-methyl 5'-triphosphoguanosine)-ribonucleoside in mRNA (MNXM1135066; rheaG:17167)
- a 5'-end (5'-triphosphoguanosine)-ribonucleoside in mRNA (MNXM1135065; rheaG:17166)
- S-adenosyl-L-methionine (MNXM1363767; chebi:59789), C15H23N6O5S, charge 1, SMILES C[S+](CC[C@H]([NH3+])C(=O)[O-])C[C@H]1O[C@@H](N2C=NC3=C2N=CN=C3N)[C@H](O)[C@@H]1O
EC numbers: 2.1.1.56 (mRNA (guanine-N(7))-methyltransferase)

The same reaction in each source database:
- Rhea 67008: a 5'-end (5'-triphosphoguanosine)-ribonucleoside in mRNA + S-adenosyl-L-methionine = a 5'-end (N(7)-methyl 5'-triphosphoguanosine)-ribonucleoside in mRNA + S-adenosyl-L-homocysteine
